PSPH (phosphoserine phosphatase)
Signalling relations curated in SPIKE. Organism: Homo sapiens.

- Upstream: MYC activates (+) PSPH by transcription regulation. MYC putative target genes [Zeller 2006, PMID 17093053]
- Interacts with: ERH (Y2H) [PMID 17145710]; TXN (Y2H) [PMID 17145710]; STYXL1 (Y2H) [PMID 17145710, 17353931]; PRMT1 (Y2H) [PMID 17145710]; PTP4A3 (Y2H) [PMID 17145710]; ASF1B (Y2H) [PMID 17145710, 17353931]; RPS9 (Y2H) [PMID 17145710]; RPS28 (Y2H) [PMID 17145710]; PRPSAP1 (Y2H) [PMID 17145710, 17353931]; IGF2BP1 (Y2H) [PMID 17145710]; MOB1A (Y2H) [PMID 17145710]; CAP2 (Y2H) [PMID 17145710]; TNFRSF14 (Y2H) [PMID 17145710]; CIRBP (Y2H) [PMID 17145710]